Compound: Limonoate A-ring-lactone
KEGG compound C16718

Properties:
Formula: C26H32O9
Exact mass: 488.2046
Mol weight: 488.53

Reactions:
Limonin + H2O <=> Limonoate A-ring-lactone (R08462, EC 3.1.1.36)
Limonoate A-ring-lactone + UDP-glucose <=> Glucosyl-limonin + UDP (R08859, EC 2.4.1.210)

Cross-references:
PubChem: 96023242
NIKKAJI: J82.301E
